EAP1 (SGD:S000001687)
Organism: Saccharomyces cerevisiae S288C
Type: Gene Ontology causal activity model

Annotated activities:
- EAP1 has eukaryotic initiation factor 4E binding [PMID 10848587]
- EAP1 has mRNA binding [PMID 23222640]
- EAP1 acts in mRNA catabolic process [PMID 22890846]
- EAP1 acts in deadenylation-dependent decapping of nuclear-transcribed mRNA [PMID 22890846]
- EAP1 acts in negative regulation of translation [PMID 10848587]
Other statements:
- EAP1 (located in cytoplasmic stress granule) [PMID 18981231]
- EAP1 (located in cytoplasmic stress granule) [PMID 26777405]